L-histidine biosynthesis in Desulforapulum autotrophicum (strain ATCC 43914 / DSM 3382 / VKM B-1955 / HRM2) (Desulfobacterium autotrophicum)

Class: Amino-acid biosynthesis

Sub-pathway: L-histidine from 5-phospho-alpha-D-ribose 1-diphosphate
Step 3 of 9: Phosphoribosyl-AMP cyclohydrolase, gene hisI (HRM2_10820), UniProt C0QLA8, EC 3.5.4.19
  1-(5-phospho-beta-D-ribosyl)-5'-AMP + H2O = 1-(5-phospho-beta-D-ribosyl)-5-[(5-phospho-beta-D-ribosylamino)methylideneamino]imidazole-4-carboxamide [RHEA:20049]
  Cofactors: Mg(2+), Zn(2+)
  Location: Cytoplasm
  Function: Catalyzes the hydrolysis of the adenine ring of phosphoribosyl-AMP.
  Evidence for the pathway: by sequence model
Step 5 of 9: Imidazole glycerol phosphate synthase subunit HisF, gene hisF (HRM2_35730), UniProt C0Q9D3, EC 4.3.2.10
  5-[(5-phospho-1-deoxy-D-ribulos-1-ylimino)methylamino]-1-(5-phospho-beta-D-ribosyl)imidazole-4-carboxamide + L-glutamine = D-erythro-1-(imidazol-4-yl)glycerol 3-phosphate + 5-amino-1-(5-phospho-beta-D-ribosyl)imidazole-4-carboxamide + L-glutamate + H(+) [RHEA:24793]
  Location: Cytoplasm
  Evidence for the pathway: by sequence model
